Pathway: L-lysine biosynthesis via DAP pathway
Organism: Synechococcus sp. (strain CC9605)

Class: Amino-acid biosynthesis

Sub-pathway: (S)-tetrahydrodipicolinate from L-aspartate
Step 3 of 4: 4-hydroxy-tetrahydrodipicolinate synthase, gene dapA (Syncc9605_0068), UniProt Q3ANI5, EC 4.3.3.7
  L-aspartate 4-semialdehyde + pyruvate = (2S,4S)-4-hydroxy-2,3,4,5-tetrahydrodipicolinate + H2O + H(+) [RHEA:34171]
  Location: Cytoplasm
  Function: Catalyzes the condensation of (S)-aspartate-beta-semialdehyde [(S)-ASA] and pyruvate to 4-hydroxy-tetrahydrodipicolinate (HTPA).
  Evidence for the pathway: by sequence model
Step 4 of 4: 4-hydroxy-tetrahydrodipicolinate reductase, gene dapB (Syncc9605_1829), UniProt Q3AIK8, EC 1.17.1.8
  (S)-2,3,4,5-tetrahydrodipicolinate + NAD(+) + H2O = (2S,4S)-4-hydroxy-2,3,4,5-tetrahydrodipicolinate + NADH + H(+) [RHEA:35323]
  (S)-2,3,4,5-tetrahydrodipicolinate + NADP(+) + H2O = (2S,4S)-4-hydroxy-2,3,4,5-tetrahydrodipicolinate + NADPH + H(+) [RHEA:35331]
  Location: Cytoplasm
  Function: Catalyzes the conversion of 4-hydroxy-tetrahydrodipicolinate (HTPA) to tetrahydrodipicolinate.
  Evidence for the pathway: by sequence model

Sub-pathway: LL-2,6-diaminopimelate from (S)-tetrahydrodipicolinate (aminotransferase route)
Step 1 of 1: LL-diaminopimelate aminotransferase, gene dapL (Syncc9605_0311), UniProt Q3AMU5, EC 2.6.1.83
  (2S,6S)-2,6-diaminopimelate + 2-oxoglutarate = (S)-2,3,4,5-tetrahydrodipicolinate + L-glutamate + H2O + H(+) [RHEA:23988]
  Cofactors: pyridoxal 5'-phosphate
  Evidence for the pathway: by sequence model
